Automatic matches of the figure's words to Homo sapiens gene names (unchecked): RHO, TRAF6, TRAF4, JUN, SMAD4, DROSHA

Caption: In the non-canonical pathways, the activated transforming growth factor-β (TGFβ) receptor complex transmits a signal through other factors, such as TNF receptor associated factor 4 (TRAF4) or TRAF6, TGFβ-activated kinase 1 (TAK1), p38 mitogen-activated protein kinase (p38 MAPK), RHO, phosphoinositide 3-kinase (PI3K)-AKT, extracellular signal-regulated kinase (ERK), JUN N-terminal kinase (JNK) or nuclear factor-KB (NF-kB). TGFβ signalling can be influenced by pathways other than the canonical and non-canonical TGFβ signalling pathways, such as the WNT, Hedgehog, Notch, interferon (IFN), tumour necrosis factor (TNF) and RAS pathways. The crosstalk between TGFβ and other pathways defines the activities of TGFβ to propagate spatial- and temporal-specific signals. miRNA, microRNA; ROCK, RHO-associated protein kinase; R-SMAD, receptor-specific SMAD; TpR, TGFβ receptor. ‘mG’ and ‘AAAAA’ represent 5′ capping and 3′ polyadenylation of mRNAs, respectively.
Paper: Targeting the TGFβ signalling pathway in disease. Rosemary J. Akhurst, et al. Nat Rev Drug Discov. ;11(10):790-811. PMC3520610, Figure 2
Pathway figure: Targeting the TGFB signalling pathway in disease
